ModelSEED biochemistry: transport reactions without an EC number (part 19 of 32)

5116 reactions.

UDPglucuronate [outside] <=> UDPglucuronate [inside]
  TRANS-RXNBWI-115630.ce.maizeexp.UDP-GLUCURONATE_UDP-GLUCURONATE, rxn29911; BiGG UDPGLCURtex; also called UDP-D-glucuronate transport via diffusion; obsolete duplicate of rxn09352, rxn32231, rxn32237, rxn38780
UDP-L-rhamnose [outside] <=> UDP-L-rhamnose [inside]
  TRANS-RXNBWI-115630.ce.maizeexp.UDP-L-RHAMNOSE_UDP-L-RHAMNOSE, rxn29912
UDP-N-acetylglucosamine [outside] <=> UDP-N-acetylglucosamine [inside]
  TRANS-RXNBWI-115630.ce.maizeexp.UDP-N-ACETYL-D-GLUCOSAMINE_UDP-N-ACETYL-D-GLUCOSAMINE, rxn29913; BiGG UACGAMtex; also called UDP-N-acetyl-D-glucosamine transport via diffusion; obsolete duplicate of rxn09342, rxn38782
UDP-3-O-(beta-hydroxymyristoyl)-N-acetylglucosamine [outside] <=> UDP-3-O-(beta-hydroxymyristoyl)-N-acetylglucosamine [inside]
  TRANS-RXNBWI-115630.ce.maizeexp.UDP-OHMYR-ACETYLGLUCOSAMINE_UDP-OHMYR-ACETYLGLUCOSAMINE, rxn29914
UDP-6-sulfoquinovose [outside] <=> UDP-6-sulfoquinovose [inside]
  TRANS-RXNBWI-115630.ce.maizeexp.UDP-SULFOQUINOVOSE_UDP-SULFOQUINOVOSE, rxn29915
Monosaccharides [outside] <=> Monosaccharides [inside]
  TRANS-RXNBWI-115646.ce, rxn29916
Sugar-alcohols [outside] <=> Sugar-alcohols [inside]
  TRANS-RXNBWI-115653.ce, rxn29917
L-Inositol [outside] <=> L-Inositol [inside]
  TRANS-RXNBWI-115664.ce, rxn29918; BiGG INSTtex; Rhea 32867, 32868, 32869, 32870; also called inositol transport via diffusion; obsolete duplicate of rxn08755
0.5 O2 [inside] + 4 H+ [inside] + Ubiquinol-8 [inside] => H2O [inside] + 4 H+ [outside] + Ubiquinone-8 [inside]
  cytochrome oxidase bo3 (ubiquinol-8: 4 protons) (periplasm), rxn30002; BiGG CYTBO3_4pp; also called cytochrome oxidase bo3 (ubiquinol-8: 4 protons)
NAD [inside] <=> NAD [outside]
  NAD(+) transport (Peroxisomal membrane), rxn30216; MetaCyc RXN-5802; BiGG NADtn, YEA6, YIA6; also called NAD transport through pores; NAD(+) transport; NAD+ transport; Putative NAD+ transporter; obsolete duplicate of rxn13361, rxn24116, rxn33812, rxn33813, rxn33817, rxn33824, rxn33825
H+ [inside] + 2-Oxobutyrate [inside] <=> H+ [outside] + 2-Oxobutyrate [outside]
  2-Oxobutanoate transport (extracellular to periplasm), rxn30222; dG'0 0.0 +/- 0.9 kcal/mol (Group contribution); BiGG 2OBUTtex, 2OBUTtpp; also called 2-Oxobutanoate transport; 2-Oxobutanoate transport via proton symport; obsolete duplicate of rxn12522, rxn30223
H+ [outside] + 2-Oxobutyrate [outside] <=> H+ [inside] + 2-Oxobutyrate [inside]
  2-Oxobutanoate transport (periplasm), rxn30223; dG'0 0.0 +/- 0.9 kcal/mol (Group contribution); BiGG 2OBUTtex, 2OBUTtpp; also called 2-Oxobutanoate transport; 2-Oxobutanoate transport via proton symport; obsolete duplicate of rxn12522, rxn30222
H+ [inside] + 2-Phosphoglycolate [inside] <=> H+ [outside] + 2-Phosphoglycolate [outside]
  2-Phosphoglycolate transport in/out via proton symport (extracellular to periplasm), rxn30224; dG'0 0.0 +/- 0.6 kcal/mol (Group contribution); BiGG 2PGLYCt6ex, 2PGLYCt6pp; also called 2-Phosphoglycolate transport in/out via proton symport; obsolete duplicate of rxn05473, rxn30225
H+ [outside] + 2-Phosphoglycolate [outside] <=> H+ [inside] + 2-Phosphoglycolate [inside]
  2-Phosphoglycolate transport in/out via proton symport (periplasm), rxn30225; dG'0 0.0 +/- 0.6 kcal/mol (Group contribution); BiGG 2PGLYCt6ex, 2PGLYCt6pp; also called 2-Phosphoglycolate transport in/out via proton symport; obsolete duplicate of rxn05473, rxn30224
H+ [inside] + 2-Phospho-D-glycerate [inside] <=> H+ [outside] + 2-Phospho-D-glycerate [outside]
  D-Glycerate 2-phosphate transport in/out via proton symport (extracellular to periplasm), rxn30226; dG'0 0.0 +/- 0.8 kcal/mol (Group contribution); BiGG 2PGt6ex, 2PGt6pp; also called D-Glycerate 2-phosphate transport in/out via proton symport; obsolete duplicate of rxn05474, rxn30227
H+ [outside] + 2-Phospho-D-glycerate [outside] <=> H+ [inside] + 2-Phospho-D-glycerate [inside]
  D-Glycerate 2-phosphate transport in/out via proton symport (periplasm), rxn30227; dG'0 0.0 +/- 0.8 kcal/mol (Group contribution); BiGG 2PGt6ex, 2PGt6pp; also called D-Glycerate 2-phosphate transport in/out via proton symport; obsolete duplicate of rxn05474, rxn30226
H+ [inside] + 3-Phosphoglycerate [inside] <=> H+ [outside] + 3-Phosphoglycerate [outside]
  3-Phospho-D-glycerate transport in/out via proton symport (extracellular to periplasm), rxn30228; dG'0 0.0 +/- 0.8 kcal/mol (Group contribution); BiGG 3PGt6ex, 3PGt6pp; also called 3-Phospho-D-glycerate transport in/out via proton symport; obsolete duplicate of rxn05479, rxn30229
H+ [outside] + 3-Phosphoglycerate [outside] <=> H+ [inside] + 3-Phosphoglycerate [inside]
  3-Phospho-D-glycerate transport in/out via proton symport (periplasm), rxn30229; dG'0 0.0 +/- 0.8 kcal/mol (Group contribution); BiGG 3PGt6ex, 3PGt6pp; also called 3-Phospho-D-glycerate transport in/out via proton symport; obsolete duplicate of rxn05479, rxn30228
H+ [inside] + 3-Sulfinoalanine [inside] <=> H+ [outside] + 3-Sulfinoalanine [outside]
  3-Sulfino-L-alanine transport (extracellular to periplasm), rxn30230; BiGG 3SALAtex, 3SALAtpp; also called 3-Sulfino-L-alanine transport
H+ [outside] + 3-Sulfinoalanine [outside] <=> H+ [inside] + 3-Sulfinoalanine [inside]
  3-Sulfino-L-alanine transport (periplasm), rxn30231; BiGG 3SALAtex, 3SALAtpp; also called 3-Sulfino-L-alanine transport; obsolete duplicate of rxn30230
4-Hydroxyphenylacetaldehyde [outside] <=> 4-Hydroxyphenylacetaldehyde [inside]
  4-Hydroxyphenylacetaldehyde transport (periplasm), rxn30232; BiGG 4HOXPACDtex, 4HOXPACDtpp; also called 4-Hydroxyphenylacetaldehyde transport; 4-hydroxyphenylacetaldehyde transport via diffusion; obsolete duplicate of rxn08006, rxn32826
H+ [inside] + 4-Hydroxyphenylacetate [inside] <=> H+ [outside] + 4-Hydroxyphenylacetate [outside]
  4-Hydroxyphenylacetate transport (extracellular to periplasm), rxn30233; BiGG 4HPACt2r, 4HPHACtex, 4HPHACtpp, HPACt2r; also called 4-Hydroxyphenylacetate transport; ydroxyphenylacetate transport in via proton symporter; obsolete duplicate of rxn10559, rxn30234
H+ [outside] + 4-Hydroxyphenylacetate [outside] <=> H+ [inside] + 4-Hydroxyphenylacetate [inside]
  4-Hydroxyphenylacetate transport (periplasm), rxn30234; BiGG 4HPACt2r, 4HPHACtex, 4HPHACtpp, HPACt2r; also called 4-Hydroxyphenylacetate transport; ydroxyphenylacetate transport in via proton symporter; obsolete duplicate of rxn10559, rxn30233
H+ [inside] + 6-Phospho-D-gluconate [inside] <=> H+ [outside] + 6-Phospho-D-gluconate [outside]
  6-Phospho-D-gluconate transport in/out via proton symport (extracellular to periplasm), rxn30235; BiGG 6PGCt6ex, 6PGCt6pp; also called 6-Phospho-D-gluconate transport in/out via proton symport; obsolete duplicate of rxn05482, rxn30236
H+ [outside] + 6-Phospho-D-gluconate [outside] <=> H+ [inside] + 6-Phospho-D-gluconate [inside]
  6-Phospho-D-gluconate transport in/out via proton symport (periplasm), rxn30236; BiGG 6PGCt6ex, 6PGCt6pp; also called 6-Phospho-D-gluconate transport in/out via proton symport; obsolete duplicate of rxn05482, rxn30235
Ursin [inside] <=> Ursin [outside]
  arbutin transport via PEP:Pyr PTS (extracellular to periplasm), rxn30248; BiGG ARBTtex; Rhea 35023, 35024, 35025, 35026; also called arbutin transport via PEP:Pyr PTS
H+ [outside] + D-Aspartate [outside] <=> H+ [inside] + D-Aspartate [inside]
  D-Aspartate transport in/out via proton symport (periplasm), rxn30249; dG'0 0.0 +/- 1.0 kcal/mol (Group contribution); BiGG ASPDt2pp; also called D-Aspartate transport in/out via proton symport; D-Aspartate transport via proton symport; obsolete duplicate of rxn12530
D-Aspartate [inside] <=> D-Aspartate [outside]
  D-Aspartate transport (extracellular to periplasm), rxn30250; dG'0 0.0 +/- 1.0 kcal/mol (Group contribution); BiGG ASPDt, ASPDtex; also called D-Aspartate transport; D-Aspartic Acid transport reatcion; transport of d-aspartate (passive); obsolete duplicate of rxn12404
Phosphoenolpyruvate [inside] + CELB [outside] => Pyruvate [inside] + cellobiose 6-phoshate [inside]
  cellobiose transport via PEP:Pyr PTS (periplasm), rxn30252; BiGG CELBpts, CELBptspp; also called cellobiose transport via PEP:Pyr PTS; cellobiose-specific PTS system IIA component; cellobiose-specific PTS system IIB component; cellobiose-specific PTS system IIC component; obsolete duplicate of rxn05518
CELB [inside] <=> CELB [outside]
  cellobiose transport (extracellular to periplasm), rxn30253; BiGG CELBtex; also called cellobiose transport
H+ [inside] + Citrulline [inside] <=> H+ [outside] + Citrulline [outside]
  L-Citrulline transport in via proton symport (extracellular to periplasm), rxn30254; BiGG CITR_Lt2, CITR_Lt2ex, CITR_Lt2pp; also called L-Citrulline transport in via proton symport; obsolete duplicate of rxn05674, rxn30255
H+ [outside] + Citrulline [outside] <=> H+ [inside] + Citrulline [inside]
  L-Citrulline transport in via proton symport (periplasm), rxn30255; BiGG CITR_Lt2, CITR_Lt2ex, CITR_Lt2pp; also called L-Citrulline transport in via proton symport; obsolete duplicate of rxn05674, rxn30254
H2O [inside] + ATP [inside] + L-Cystathionine [outside] => ADP [inside] + Phosphate [inside] + H+ [inside] + L-Cystathionine [inside]
  L-cystine transport via ABC system (periplasm), rxn30257; dG'0 -6.3 +/- 0.1 kcal/mol (eQuilibrator); BiGG CYSTabctpp; also called L-cystine transport via ABC system
L-Cystathionine [inside] <=> L-Cystathionine [outside]
  L-cystine transport (extracellular to periplasm), rxn30258; MetaCyc TRANS-RXN0-512; BiGG CYSTtex; also called L-cystine transport
H2O [inside] + ATP [inside] + L-ala-L-asp [outside] => ADP [inside] + Phosphate [inside] + H+ [inside] + L-ala-L-asp [inside]
  Dipeptide transport via ABC system (ala-asp) (periplasm), rxn30259; dG'0 -6.3 +/- 0.1 kcal/mol (eQuilibrator); BiGG DIPEPADabctpp; also called Dipeptide transport via ABC system (ala-asp)
L-ala-L-asp [inside] <=> L-ala-L-asp [outside]
  Dipeptide transport (ala-asp) (extracellular to periplasm), rxn30260; BiGG DIPEPADtex; also called Dipeptide transport (ala-asp)
L-alanine-L-glutamate [inside] <=> L-alanine-L-glutamate [outside]
  Dipeptide transport (ala-glu) (extracellular to periplasm), rxn30261; BiGG DIPEPAEtex; Rhea 35135, 35136, 35137, 35138; also called Dipeptide transport (ala-glu)
H2O [inside] + ATP [inside] + L-ala-gly [outside] => ADP [inside] + Phosphate [inside] + H+ [inside] + L-ala-gly [inside]
  Dipeptide transport via ABC system (ala-gly) (periplasm), rxn30262; dG'0 -6.3 +/- 0.1 kcal/mol (eQuilibrator); BiGG DIPEPAGabctpp; also called Dipeptide transport via ABC system (ala-gly)
L-ala-gly [inside] <=> L-ala-gly [outside]
  Dipeptide transport (ala-gly) (extracellular to periplasm), rxn30263; BiGG DIPEPAGtex; also called Dipeptide transport (ala-gly)
H2O [inside] + ATP [inside] + L-ala-L-his [outside] => ADP [inside] + Phosphate [inside] + H+ [inside] + L-ala-L-his [inside]
  Dipeptide transport via ABC system (ala-his) (periplasm), rxn30264; dG'0 -6.3 +/- 0.1 kcal/mol (eQuilibrator); BiGG DIPEPAHabctpp; also called Dipeptide transport via ABC system (ala-his)
L-ala-L-his [inside] <=> L-ala-L-his [outside]
  Dipeptide transport (ala-his) (extracellular to periplasm), rxn30265; BiGG DIPEPAHtex; also called Dipeptide transport (ala-his)
H2O [inside] + ATP [inside] + L-ala-L-leu [outside] => ADP [inside] + Phosphate [inside] + H+ [inside] + L-ala-L-leu [inside]
  Dipeptide transport via ABC system (ala-leu) (periplasm), rxn30266; dG'0 -6.3 +/- 0.1 kcal/mol (eQuilibrator); BiGG DIPEPALabctpp; also called Dipeptide transport via ABC system (ala-leu)
L-ala-L-leu [inside] <=> L-ala-L-leu [outside]
  Dipeptide transport (ala-leu) (extracellular to periplasm), rxn30267; BiGG DIPEPALtex; also called Dipeptide transport (ala-leu)
H2O [inside] + ATP [inside] + L-ala-L-gln [outside] => ADP [inside] + Phosphate [inside] + H+ [inside] + L-ala-L-gln [inside]
  Dipeptide transport via ABC system (ala-gln) (periplasm), rxn30268; dG'0 -6.3 +/- 0.1 kcal/mol (eQuilibrator); BiGG DIPEPAQabctpp; also called Dipeptide transport via ABC system (ala-gln)
L-ala-L-gln [inside] <=> L-ala-L-gln [outside]
  Dipeptide transport (ala-gln) (extracellular to periplasm), rxn30269; BiGG DIPEPAQtex; also called Dipeptide transport (ala-gln)
H2O [inside] + ATP [inside] + L-ala-L-thr [outside] => ADP [inside] + Phosphate [inside] + H+ [inside] + L-ala-L-thr [inside]
  Dipeptide transport via ABC system (ala-thr) (periplasm), rxn30270; dG'0 -6.3 +/- 0.1 kcal/mol (eQuilibrator); BiGG DIPEPATabctpp; also called Dipeptide transport via ABC system (ala-thr)
L-ala-L-thr [inside] <=> L-ala-L-thr [outside]
  Dipeptide transport (ala-thr) (extracellular to periplasm), rxn30271; BiGG DIPEPATtex; also called Dipeptide transport (ala-thr)
H2O [inside] + ATP [inside] + gly-L-gly [outside] => ADP [inside] + Phosphate [inside] + H+ [inside] + gly-L-gly [inside]
  Dipeptide transport via ABC system (gly-glu) (periplasm), rxn30272; dG'0 -6.3 +/- 0.1 kcal/mol (eQuilibrator); BiGG DIPEPGEabctpp; also called Dipeptide transport via ABC system (gly-glu)
gly-L-gly [inside] <=> gly-L-gly [outside]
  Dipeptide transport (gly-glu) (extracellular to periplasm), rxn30273; BiGG DIPEPGEtex; also called Dipeptide transport (gly-glu)
H2O [inside] + ATP [inside] + gly-L-met [outside] => ADP [inside] + Phosphate [inside] + H+ [inside] + gly-L-met [inside]
  Dipeptide transport via ABC system (gly-met) (periplasm), rxn30274; dG'0 -6.3 +/- 0.1 kcal/mol (eQuilibrator); BiGG DIPEPGMabctpp; also called Dipeptide transport via ABC system (gly-met)
gly-L-met [inside] <=> gly-L-met [outside]
  Dipeptide transport (gly-met) (extracellular to periplasm), rxn30275; BiGG DIPEPGMtex; also called Dipeptide transport (gly-met)
H2O [inside] + ATP [inside] + gly-L-asn [outside] => ADP [inside] + Phosphate [inside] + H+ [inside] + gly-L-asn [inside]
  Dipeptide transport via ABC system (gly-asn) (periplasm), rxn30276; dG'0 -6.3 +/- 0.1 kcal/mol (eQuilibrator); BiGG DIPEPGNabctpp; also called Dipeptide transport via ABC system (gly-asn)
gly-L-asn [inside] <=> gly-L-asn [outside]
  Dipeptide transport (gly-asn) (extracellular to periplasm), rxn30277; BiGG DIPEPGNtex; also called Dipeptide transport (gly-asn)
H2O [inside] + ATP [inside] + gly-L-gln [outside] => ADP [inside] + Phosphate [inside] + H+ [inside] + gly-L-gln [inside]
  Dipeptide transport via ABC system (gly-gln) (periplasm), rxn30278; dG'0 -6.3 +/- 0.1 kcal/mol (eQuilibrator); BiGG DIPEPGQabctpp; also called Dipeptide transport via ABC system (gly-gln)
gly-L-gln [inside] <=> gly-L-gln [outside]
  Dipeptide transport (gly-gln) (extracellular to periplasm), rxn30279; BiGG DIPEPGQtex; also called Dipeptide transport (gly-gln)
H2O [inside] + ATP [inside] + L-met-L-ala [outside] => ADP [inside] + Phosphate [inside] + H+ [inside] + L-met-L-ala [inside]
  Dipeptide transport via ABC system (met-ala) (periplasm), rxn30280; dG'0 -6.3 +/- 0.1 kcal/mol (eQuilibrator); BiGG DIPEPMAabctpp; also called Dipeptide transport via ABC system (met-ala)
L-met-L-ala [inside] <=> L-met-L-ala [outside]
  Dipeptide transport (met-ala) (extracellular to periplasm), rxn30281; BiGG DIPEPMAtex; also called Dipeptide transport (met-ala)
Glyoxalate [inside] + H+ [inside] <=> Glyoxalate [outside] + H+ [outside]
  glyoxylate transport in via proton symport (extracellular to periplasm), rxn30287; dG'0 0.0 +/- 0.8 kcal/mol (Group contribution); BiGG GLXt2ex, GLXt2pp; also called glyoxylate transport; glyoxylate transport in via proton symport; obsolete duplicate of rxn05577, rxn30288
Glyoxalate [outside] + H+ [outside] <=> Glyoxalate [inside] + H+ [inside]
  glyoxylate transport (periplasm), rxn30288; dG'0 0.0 +/- 0.8 kcal/mol (Group contribution); BiGG GLXt2ex, GLXt2pp; also called glyoxylate transport; glyoxylate transport in via proton symport; obsolete duplicate of rxn05577, rxn30287
Glycogen [inside] <=> Glycogen [outside]
  Glycogen transport in (extracellular to periplasm), rxn30289; BiGG GLCNtv, GLYCOGENtex, GLYCOGENtpp; also called Glycogen transport in; Glycogen transport via autophagy; obsolete duplicate of rxn05580, rxn13298, rxn30290
Glycogen [outside] <=> Glycogen [inside]
  Glycogen transport in (periplasm), rxn30290; BiGG GLCNtv, GLYCOGENtex, GLYCOGENtpp; also called Glycogen transport in; Glycogen transport via autophagy; obsolete duplicate of rxn05580, rxn13298, rxn30289
H+ [inside] + Quinol [inside] <=> H+ [outside] + Quinol [outside]
  hydroquinone transport in/out via proton symport (extracellular to periplasm), rxn30291; BiGG HQNt6ex, HQNt6pp; also called hydroquinone transport in/out via proton symport; obsolete duplicate of rxn05678, rxn30292
H+ [outside] + Quinol [outside] <=> H+ [inside] + Quinol [inside]
  hydroquinone transport in/out via proton symport (periplasm), rxn30292; BiGG HQNt6ex, HQNt6pp; also called hydroquinone transport in/out via proton symport; obsolete duplicate of rxn05678, rxn30291
H+ [inside] + D-Mannose1-phosphate [inside] <=> H+ [outside] + D-Mannose1-phosphate [outside]
  D-manose-1-phosphate transport in/out via proton symport (extracellular to periplasm), rxn30293; BiGG MAN1Pt6ex, MAN1Pt6pp; also called D-manose-1-phosphate transport in/out via proton symport; MAN1P transport in/out via proton symport; obsolete duplicate of rxn05609, rxn30294
H+ [outside] + D-Mannose1-phosphate [outside] <=> H+ [inside] + D-Mannose1-phosphate [inside]
  D-manose-1-phosphate transport in/out via proton symport (periplasm), rxn30294; BiGG MAN1Pt6ex, MAN1Pt6pp; also called D-manose-1-phosphate transport in/out via proton symport; MAN1P transport in/out via proton symport; obsolete duplicate of rxn05609, rxn30293
Phosphoenolpyruvate [inside] + H+ [inside] <=> Phosphoenolpyruvate [outside] + H+ [outside]
  Phosphoenolpyruvate transport in via proton symport (extracellular to periplasm), rxn30295; BiGG PEPt6ex, PEPt6pp; also called Phosphoenolpyruvate transport in via proton symport; TRANS-RXNAVI-27529.ce; phosphoenolpyruvate transport; obsolete duplicate of rxn05630, rxn30296, rxn34256
Phosphoenolpyruvate [outside] + H+ [outside] <=> Phosphoenolpyruvate [inside] + H+ [inside]
  Phosphoenolpyruvate transport in via proton symport (periplasm), rxn30296; BiGG PEPt6ex, PEPt6pp; also called Phosphoenolpyruvate transport in via proton symport; TRANS-RXNAVI-27529.ce; phosphoenolpyruvate transport; obsolete duplicate of rxn05630, rxn30295, rxn34256
H2O [inside] + ATP [inside] + PPi [outside] => ADP [inside] + Phosphate [inside] + PPi [inside] + H+ [inside]
  diphosphate transport in via ABC system (periplasm), rxn30297; dG'0 -6.3 +/- 0.1 kcal/mol (eQuilibrator); BiGG PPIabcpp; also called TRANS-RXNAVI-12493.ce; diphosphate transport in via ABC system; obsolete duplicate of rxn05635
PPi [inside] <=> PPi [outside]
  diphosphate transport (extracellular to periplasm), rxn30298; BiGG PPItex; also called PPI transport; TRANS-RXNBWI-115391.ce; diphosphate transport; obsolete duplicate of rxn29733, rxn31156, rxn31181, rxn31195
H+ [inside] + Urate [inside] <=> H+ [outside] + Urate [outside]
  Uric acid permease (extracellular to periplasm), rxn30299; MetaCyc TRANS-RXN-207, TRANS-RXN0-530; BiGG PRIt2ex, PRIt2pp; also called TRANS-RXN-207.ce; Urate permease; Uric acid permease; urate:proton symport; obsolete duplicate of rxn05636, rxn30300, rxn34538
H+ [outside] + Urate [outside] <=> H+ [inside] + Urate [inside]
  Uric acid permease (periplasm), rxn30300; MetaCyc TRANS-RXN-207, TRANS-RXN0-530; BiGG PRIt2ex, PRIt2pp; also called TRANS-RXN-207.ce; Urate permease; Uric acid permease; urate:proton symport; obsolete duplicate of rxn05636, rxn30299, rxn34538
H2O [inside] + ATP [inside] + 2 Calcium [inside] <=> ADP [inside] + Phosphate [inside] + H+ [outside] + 2 Calcium [outside]
  Ca ATPase, rxn30305; dG'0 -6.3 +/- 0.1 kcal/mol (eQuilibrator); BiGG CAATPS
Phosphate [inside] + 2-Phospho-D-glycerate [outside] <=> Phosphate [outside] + 2-Phospho-D-glycerate [inside]
  2-phosphoglycerate transport via phosphate antiport, rxn30450; BiGG 2PGt6ii
Phosphate [inside] + 3-Phosphoglycerate [outside] <=> Phosphate [outside] + 3-Phosphoglycerate [inside]
  3-phosphoglycerate transport via phosphate antiport, rxn30451; BiGG 3PGt-6
Acetate [outside] + Na+ [outside] <=> Acetate [inside] + Na+ [inside]
  acetate transport in via protonsodium symport, rxn30452; MetaCyc RXN0-1981; BiGG ACt4, ACt4pp; Rhea 27814, 27815, 27816, 27817; also called Na+/Acetate symport; acetate:Na+ symport; obsolete duplicate of rxn08062
H2O [inside] + ATP [inside] + Ciliatine [outside] => ADP [inside] + Phosphate [inside] + H+ [inside] + Ciliatine [inside]
  2-Aminoethylphosphonate transport via ABC system, rxn30453; dG'0 -6.3 +/- 0.1 kcal/mol (eQuilibrator); BiGG AEPPNabc; Rhea 32775, 32776, 32777, 32778
H+ [outside] + Ampicillin [inside] <=> H+ [inside] + Ampicillin [outside]
  ampicillin efflux transport, rxn30455; BiGG AMPCLNt
L-Arginine [outside] + Ornithine [inside] <=> L-Arginine [inside] + Ornithine [outside]
  Arginine/ornithine antiporter, rxn30456; BiGG ARGORNt3, ARGORNt7, ARGORNt7pp; Rhea 34991, 34992, 34993, 34994; also called arginine/ornitine antiporter; obsolete duplicate of rxn08153, rxn10131
L-Arginine [inside] + H+ [outside] <=> L-Arginine [outside] + H+ [inside]
  L-arginine transport out via proton antiport, rxn30457; MetaCyc TRANS-RXN-402; BiGG ARGt3, ARGt3pp, ARGt6; also called L-arginine transport in via proton antiport; L-arginine:proton antiport; obsolete duplicate of rxn08154, rxn13228
H+ [outside] + Chloramphenicol [inside] <=> H+ [inside] + Chloramphenicol [outside]
  chloramphenicol efflux transporter, rxn30460; MetaCyc TRANS-RXN-341; BiGG CAMt; Rhea 35059, 35060, 35061, 35062; also called chloramphenicol:proton antiport
Chloramphenicol [outside] <=> Chloramphenicol [inside]
  chloramphenicol diffusion, rxn30461; BiGG CAMt2
H+ [outside] + Cefotaxime [inside] <=> H+ [inside] + Cefotaxime [outside]
  cefotaxime efflux transport, rxn30464; BiGG CFTXMt
Phosphoenolpyruvate [inside] + Chitobiose [outside] => Pyruvate [inside] + chitobiose-6-phosphate [inside]
  Chitobiose transport via PTS, rxn30465; dG'0 -9.1 +/- 0.4 kcal/mol (eQuilibrator); MetaCyc TRANS-RXN-155B; BiGG CHITOBpts; also called transport of chitobiose; obsolete duplicate of rxn27342
Citrate [outside] + Na+ [outside] <=> Citrate [inside] + Na+ [inside]
  Citrate transport via sodium symport, rxn30467; MetaCyc TRANS-RXN-501; BiGG CITt4_1; also called citrate:Na+ symport
H+ [outside] + Ciprofloxacin [inside] <=> H+ [inside] + Ciprofloxacin [outside]
  ciprofloxacin efflux transport, rxn30470; BiGG CPFXNt
Ciprofloxacin [outside] <=> Ciprofloxacin [inside]
  ciprofloxacin diffusion, rxn30471; BiGG CPFXNt2
H2O [inside] + ATP [inside] + L-Cysteine [inside] => ADP [inside] + Phosphate [inside] + H+ [inside] + L-Cysteine [outside]
  L-cysteine export via ABC system, rxn30473; dG'0 -6.3 +/- 0.1 kcal/mol (eQuilibrator); MetaCyc RXN0-3; BiGG CYSabc2, CYSabc2pp; Rhea 29783, 29784, 29785, 29786; also called RXN0-3.cp; obsolete duplicate of rxn08280
H+ [inside] + 2 Cl- [outside] <=> H+ [outside] + 2 Cl- [inside]
  chloride ion transport out via antiport, rxn30474; MetaCyc RXN0-2501; BiGG CLt3_2pp, Clt3; Rhea 29567, 29568, 29569, 29570; also called Chloride/proton antiport; chloride transport out via proton antiport (2:1); chloride:proton antiport; obsolete duplicate of rxn08233
H+ [outside] + ddca [outside] <=> H+ [inside] + ddca [inside]
  Dodecanoate transport via proton symport, rxn30477; BiGG DDCAt2
Formate [inside] + 2 H+ [outside] + Ubiquinone-8 [outside] => CO2 [inside] + H+ [inside] + Ubiquinol-8 [outside]
  formate dehydrogenase (quinone-8: 2 protons), rxn30480; BiGG FDH2e
Formate [inside] + 2 H+ [outside] + Menaquinone 8 [outside] <=> CO2 [inside] + H+ [inside] + Menaquinol 8 [outside]
  formate dehydrogenase (menaquinone-8: 2 protons), rxn30481; BiGG FDH3e
H+ [outside] + fluoroquinolone deriv [inside] <=> H+ [inside] + fluoroquinolone deriv [outside]
  fluoroquinolone deriv efflux transport, rxn30482; BiGG FLQNt
fluoroquinolone deriv [outside] <=> fluoroquinolone deriv [inside]
  fluoroquinolone diffusion, rxn30483; BiGG FLQNt2
D-Glutamate [outside] + Na+ [outside] <=> D-Glutamate [inside] + Na+ [inside]
  D-glutamate transport in via sodium symport, rxn30484; BiGG GLU-Dt2na
Glycerate [outside] <=> Glycerate [inside]
  Glyceric acid transporter, rxn30485; dG'0 0.0 +/- 0.9 kcal/mol (Group contribution); MetaCyc TRANS-RXN0-523; BiGG GLYCAtex, GLYCRt; also called D-glycerate transport via diffusion; Transport of D-glycerate; obsolete duplicate of rxn08645, rxn31179, rxn31197, rxn32435
H+ [outside] + L-Homoserine [inside] <=> H+ [inside] + L-Homoserine [outside]
  Homoserine efflux, rxn30487; dG'0 0.0 +/- 1.0 kcal/mol (Group contribution); MetaCyc TRANS-RXN-242; BiGG HOMt, HOMt2pp; Rhea 29003, 29004, 29005, 29006; also called L-homoserine:proton antiport; L-homoserineserine efflux via proton symport; TRANS-RXN-242.cp; obsolete duplicate of rxn08722
lipopolysaccharide core in salmonella [inside] + o-antigen Salmonella typhimurium [inside] <=> H+ [inside] + Bactoprenyl diphosphate [outside] + Lipopolysaccharide-O5 (Salmonella) [inside]
  LPS O-antigen Attachment (O5), rxn30491; BiGG LPSO5Se; not balanced as written (CPDFORMERROR)
lipopolysaccharide core in salmonella [inside] <=> lipopolysaccharide core in salmonella [outside]
  Lipopolysaccharide core translocase, rxn30493; BiGG LPST
Nitrous oxide [outside] <=> Nitrous oxide [inside]
  Nitrous oxide transport via diffusion, rxn30495; BiGG N2Otd, N2Otex, N2Otpp; also called nitrious oxide transport (diffusion); nitrious oxide transport via diffusion; obsolete duplicate of rxn08966, rxn08967
H+ [inside] + Nitrite [inside] + 3 Menaquinol 8 [outside] => 2 H2O [inside] + NH3 [inside] + 3 Menaquinone 8 [outside]
  Nitrite reductase (Menaquinol-8), rxn30503; BiGG NTRED2; also called nitrite Reductase (Menaquinole-8); obsolete duplicate of rxn09019
H+ [inside] + Nitrite [inside] + 3 Ubiquinol-8 [outside] <=> 2 H2O [inside] + NH3 [inside] + 3 Ubiquinone-8 [outside]
  Nitrite reductase (Ubiquinol-8), rxn30504; BiGG NTRED3; also called nitrite Reductase (Ubiquinole-8); obsolete duplicate of rxn09018
H+ [outside] + Undecaprenyl diphosphate galactose-rhamnose-mannose-abequose-acetyl [inside] <=> H+ [inside] + Undecaprenyl diphosphate galactose-rhamnose-mannose-abequose-acetyl [outside]
  O-antigen unit (O5) translocase, rxn30506; BiGG OAO5t3
30 Undecaprenyl diphosphate galactose-rhamnose-mannose-abequose-acetyl [inside] <=> 29 H+ [inside] + 29 Bactoprenyl diphosphate [outside] + o-antigen Salmonella typhimurium [inside]
  O-antigen synthesis, rxn30507; BiGG OASe2; not balanced as written (CPDFORMERROR)
H+ [outside] + octadecenoate [outside] <=> H+ [inside] + octadecenoate [inside]
  Octadecenoate (n-C18:1) transport in via proton symport, rxn30508; BiGG OCDCEAt2
Oxaloacetate [inside] + H+ [outside] + 2 Na+ [inside] <=> CO2 [inside] + Pyruvate [inside] + 2 Na+ [outside]
  Oxaloacetate Decarboxylase (na pump), rxn30509; BiGG OXDna
H+ [outside] + Penicillin G [inside] <=> H+ [inside] + Penicillin G [outside]
  Penicillin G efflux transport, rxn30512; BiGG PENGt
Phosphate [inside] + Phosphoenolpyruvate [outside] <=> Phosphate [outside] + Phosphoenolpyruvate [inside]
  Phosphoenolpyruvate transport via phosphate antiport, rxn30513; BiGG PEPt-6
N-Ribosylnicotinamide [outside] <=> N-Ribosylnicotinamide [inside]
  TRANS-RXNAVI-26433.ce.brachyexp.NICOTINAMIDE_RIBOSE_NICOTINAMIDE_RIBOSE, rxn30522; MetaCyc TRANS-RXN0-481; BiGG RNAMt; Rhea 33163, 33164, 33165, 33166; also called Nicotinamide riboside transport; TRANS-RXN0-481.cp; obsolete duplicate of rxn29221
Na+ [outside] + (S,S)-Tartaric acid [outside] <=> Na+ [inside] + (S,S)-Tartaric acid [inside]
  Na:D-Tartrate symport, rxn30525; BiGG TARTRDt4
Tartrate [outside] + Na+ [outside] <=> Tartrate [inside] + Na+ [inside]
  Na:L-Tartrate symport, rxn30526; BiGG TARTRLt4
Thymine [inside] <=> Thymine [outside]
  Thymine secretion, rxn30527; MetaCyc TRANS-RXN0-524; BiGG THYMt7, THYMtex; also called thymine transport via diffusion; obsolete duplicate of rxn09309
H+ [outside] + Tridecanoate [outside] <=> H+ [inside] + Tridecanoate [inside]
  Fatty acid (tridecanoate) transport by proton symport, rxn30528; BiGG TRDCAt2
H2S2O3 [inside] + Menaquinol 8 [outside] <=> H+ [inside] + Sulfite [inside] + H2S [inside] + Menaquinone 8 [outside]
  Thiosulfate Reductase, rxn30529; BiGG TSULR1e
H2S2O3 [inside] + 2-Demethylmenaquinol 8 [outside] <=> H+ [inside] + Sulfite [inside] + H2S [inside] + 2-Demethylmenaquinone 8 [outside]
  Thiosulfate Reductase, rxn30530; BiGG TSULR2e
Trithionate [outside] + Menaquinol 8 [inside] <=> Sulfite [outside] + H2S2O3 [outside] + Menaquinone 8 [inside]
  Trithionate Reductase, rxn30531; BiGG TTONR1e
Trithionate [inside] + Ubiquinol-8 [outside] <=> Sulfite [inside] + H2S2O3 [inside] + Ubiquinone-8 [outside]
  Trithionate Reductase, rxn30532; BiGG TTONR2e
Tetrathionate [outside] + Menaquinol 8 [inside] <=> 2 H2S2O3 [outside] + Menaquinone 8 [inside]
  Tetrathionate Reductase, rxn30533; BiGG TTTONR1e
Tetrathionate [inside] + Ubiquinol-8 [outside] <=> 2 H2S2O3 [inside] + Ubiquinone-8 [outside]
  Tetrathionate Reductase, rxn30534; BiGG TTTONR2e
2 H+ [inside] + Manganese(IV) oxide [inside] + MKH2-7 [outside] <=> 2 H2O [inside] + Mn2+ [inside] + Menaquinone 7 [outside]
  Manganese oxide reductase, rxn30551
Ornithine [inside] + Putrescine [outside] <=> Ornithine [outside] + Putrescine [inside]
  putrescine/ or nithine antip or ter, rxn30553; MetaCyc TRANS-RXN0-211; BiGG PTRCORNt7, PTRCORNt7pp; Rhea 28827, 28828, 28829, 28830; also called TRANS-RXN0-211.cp; putrescine/ornithine antiporter; putrescine:ornithine antiport; obsolete duplicate of rxn09214, rxn10182, rxn29115
2-Oxoglutarate [outside] <=> 2-Oxoglutarate [inside]
  AKGEquiv, rxn30603; dG'0 0.0 +/- 1.1 kcal/mol (Group contribution); BiGG AKGtex, AKGtp; also called AKG transporter; DICARBOXYLATE TRANSPORT; EX_akg_e; TRANS-RXNBWI-115377.ce; obsolete duplicate of rxn08096, rxn10923, rxn13220, rxn31174, rxn33711
NAD [inside] + CoA [inside] + 2-Oxoglutarate [inside] <=> NADH [inside] + CO2 [outside] + Succinyl-CoA [outside]
  AlphaKGDH, rxn30621
cis-Aconitate [outside] <=> cis-Aconitate [inside]
  CisAconEquiv, rxn30639; MetaCyc TRANS-RXN-375; also called R_Intracellular_Cis_Aconitate_transport; cis-aconitate transport, external; obsolete duplicate of rxn12788, rxn31568
Citrate [outside] <=> Citrate [inside]
  CitEquiv, rxn30640; BiGG CITtex; Rhea 33183, 33184, 33185, 33186; also called EX_cit_e; R_TCV5; TRANS-RXNBWI-115394.ce; citrate transport; obsolete duplicate of rxn08217, rxn10946, rxn31187, rxn31198, rxn34202
H2O [inside] + Acetyl-CoA [outside] + Oxaloacetate [outside] <=> CoA [outside] + H+ [outside] + Citrate [outside]
  CitSynth, rxn30641; dG'0 -8.6 +/- 0.5 kcal/mol (openTECR)
NADH [inside] + 5 H+ [inside] + Q [inside] <=> NAD [inside] + 4 H+ [outside] + Ubiquinol-6 [inside]
  Complex_I, rxn30642; also called nadh dehydrogenase (ubiquinone); not balanced as written (MI:C:20/H:32); obsolete duplicate of rxn12213
2 H+ [outside] + Ubiquinol-6 [outside] + 2 Cytochromes-C-Oxidized [outside] <=> 4 H+ [inside] + Q [outside] + 2 Cytochromes-C-Reduced [outside]
  Complex_III, rxn30644; not balanced as written (MI:C:-20/H:-32)
O2 [inside] + 8 H+ [outside] + 4 Cytochromes-C-Reduced [outside] <=> 2 H2O [inside] + 4 H+ [inside] + 4 Cytochromes-C-Oxidized [outside]
  Complex_IV, rxn30645
ADP [inside] + Phosphate [inside] + 5 H+ [inside] <=> H2O [inside] + ATP [inside] + 4 H+ [outside]
  Complex_V, rxn30646; dG'0 6.2 +/- 0.0 kcal/mol (openTECR)
Fumarate [outside] <=> Fumarate [inside]
  FumEquiv, rxn30673; BiGG FUMtex; also called EX_fum_e; Fumarate transport via diffusion; obsolete duplicate of rxn08544, rxn11013, rxn33661, rxn33665
H2O [inside] + Fumarate [outside] <=> L-Malate [outside]
  Fumarase, rxn30674; dG'0 -0.9 +/- 0.1 kcal/mol (openTECR)
D-threo-Isocitric acid [outside] <=> D-threo-Isocitric acid [inside]
  ICitEquiv, rxn30706; obsolete duplicate of rxn29365, rxn31200
NAD [inside] + D-threo-Isocitric acid [inside] <=> NADH [inside] + CO2 [outside] + 2-Oxoglutarate [inside]
  IsoCitDH, rxn30716
NAD [inside] + CoA [inside] + Pyruvate [outside] <=> NADH [inside] + CO2 [outside] + Acetyl-CoA [inside]
  PyrDH, rxn30753
Succinate [outside] <=> Succinate [inside]
  SucEquiv, rxn31086; dG'0 0.0 +/- 0.8 kcal/mol (Group contribution); BiGG SUCCtex; also called EX_succ_e; JM_Cre_731; succinate transport via diffusion; obsolete duplicate of rxn09271, rxn10952, rxn31199, rxn32514, rxn34091
ADP [inside] + Phosphate [inside] + Succinyl-CoA [inside] <=> ATP [inside] + CoA [outside] + Succinate [outside]
  SucThioK, rxn31087; dG'0 -0.8 +/- 0.0 kcal/mol (openTECR)
Starch [inside] <=> Starch_biomass [outside]
  R_Bc4, rxn31111; not balanced as written (CPDFORMERROR)
hn [outside] <=> hn [inside]
  R_Ex16, rxn31154
Pyruvate [inside] <=> Pyruvate [outside]
  R_TCM1, rxn31155; dG'0 0.0 +/- 0.8 kcal/mol (Group contribution); MetaCyc TRANS-RXN0-570; BiGG PYRt, PYRtex; also called EX_pyr_e; JM_Cre_610; Pyruvate exchange, diffusion; R_TCP3; obsolete duplicate of rxn09218, rxn10929, rxn29234, rxn31164
PPi [inside] <=> PPi [outside]
  TRANS-RXNBWI-115401.cm.maizeexp.PPI_PPI, rxn31156; BiGG PPItex; also called PPI transport; TRANS-RXNBWI-115391.ce; diphosphate transport; obsolete duplicate of rxn29733, rxn30298, rxn31181, rxn31195